Cops6 (MGI:MGI:1349439)
Organism: Mus musculus
Type: Gene Ontology causal activity model

Annotated activities:
- Cops6 has protein binding; input Cops3 [PMID 9707402]
- Cops6 has protein binding; input Cops5 [PMID 9707402]
- Cops6 has protein binding; input Cops4 [PMID 9707402]
- Cops6 has protein binding; input Cops8 [PMID 9707402]
- Cops6 has protein binding; input Cops2 [PMID 9707402]
- Cops6 has protein binding; input Gps1 [PMID 9707402]
Other statements:
- Cops6 (part of COP9 signalosome) [PMID 9707402]